2-Amino-5-oxo-cyclohex-1-enecarboxy-CoA (cpd03076) in ModelSEED biochemistry

formula C28H39N8O18P3S, charge -4, mass 901.0; SMILES CC(C)(COP(=O)([O-])OP(=O)([O-])OC[C@H]1O[C@@H](n2cnc3c(N)ncnc32)[C@H](O)[C@@H]1OP(=O)([O-])[O-])[C@@H](O)C(=O)NCCC(=O)NCCSC(=O)C1=C(N)CCC(=O)C1; InChIKey CNGNJOBQFRZLRY-TYHXJLICSA-J

Synonyms: 2-Amino-5-oxocyclohex-1-enecarbonyl-CoA; 2-Amino-5-oxocyclohex-1-enecarboxyl-CoA; 2-amino-5-oxocyclohex-1-enecarbonyl-CoA; 2-amino-5-oxocyclohex-1-enecarboxyl-CoA

KEGG C05165; MetaCyc 2-AMINO-5-OXOCYCLOHEX-1-ENECARBOXYL-COA; ChEBI 58410

Formed in:
- 2 NADH + O2 + 2 H+ + Anthranilyl-CoA => H2O + 2 NAD + 2-Amino-5-oxo-cyclohex-1-enecarboxy-CoA (rxn02808, EC 1.14.13.40)
- 2 NADPH + O2 + 2 H+ + Anthranilyl-CoA => H2O + 2 NADP + 2-Amino-5-oxo-cyclohex-1-enecarboxy-CoA (rxn02809, EC 1.14.13.40)
- O2 + 2 H+ + Anthranilyl-CoA + 2 NADH-P-OR-NOP <=> H2O + 2-Amino-5-oxo-cyclohex-1-enecarboxy-CoA + 2 NAD-P-OR-NOP (rxn19169, EC 1.14.13.40)
Consumed in:
- 2 H2O + H+ + 2-Amino-5-oxo-cyclohex-1-enecarboxy-CoA <=> CoA + CO2 + NH3 + 1,4-Cyclohexanedione (rxn03835)